6-methyl-2-(phenylethynyl)pyridine
Carassius auratus, Comparative Toxicogenomics Database, MeSH C121465

Interactions in context:
- 6-methyl-2-(phenylethynyl)pyridine binds to and results in decreased activity of GRM5 protein (PMID 17592669)
